PpGpp biosynthesis in Escherichia coli (strain UTI89 / UPEC)

Class: Purine metabolism

Sub-pathway: ppGpp from GTP
Step 2 of 2: Guanosine-5'-triphosphate,3'-diphosphate pyrophosphatase, gene gppA (UTI89_C4333), UniProt Q1R4G0, EC 3.6.1.40
  guanosine 3'-diphosphate 5'-triphosphate + H2O = guanosine 3',5'-bis(diphosphate) + phosphate + H(+) [RHEA:13073]
  Evidence for the pathway: by sequence model
